Reaction: nicotinamide (MNXM216) = NAD(+) (MNXM8)
Not balanced or not checked.
Compounds:
- nicotinamide (MNXM216; chebi:17154), C6H6N2O, charge 0, SMILES NC(=O)C1=CC=CN=C1
- NAD(+) (MNXM8; chebi:57540), C21H26N7O14P2, charge -1, SMILES NC(=O)C1=CC=C[N+]([C@@H]2O[C@H](COP(=O)([O-])OP(=O)([O-])OC[C@H]3O[C@@H](N4C=NC5=C4N=CN=C5N)[C@H](O)[C@@H]3O)[C@@H](O)[C@H]2O)=C1

The same reaction in each source database:
- ModelSEED: NAD = H+ + Nicotinamide

Names: NAD+:poly(adenosine diphosphate D-ribose)ADP-D-ribosyltransferase; ADP-ribosyltransferase (polymerizing); NAD ADP-ribosyltransferase; NAD+ ADP-ribosyltransferase; NAD+:poly(ADP-D-ribosyl)-acceptor ADP-D-ribosyl-transferase; NAD+:poly(adenine-diphosphate-D-ribosyl)-acceptor ADP-D-ribosyl-transferase (incorrect); NAD+:poly(adenosine-diphosphate-D-ribosyl)-acceptor ADP-D-ribosyl-transferase; PARP; PARP-1; R04176; poly(ADP-ribose) synthase; NAD+-ADP-RIBOSYLTRANSFERASE-RXN.n; NAD(+) ADP-ribosyltransferase
EC numbers: 2.4.2.30 (NAD(+) ADP-ribosyltransferase)
Source identifiers: ModelSEED rxn06612, ModelSEED rxn38175
MetaNetX MNXR135301
